ModelSEED biochemistry: compounds

2,6-Bis(N-acetyl-beta-D-glucosaminyl)-alpha-D-mannosyl-R (cpd02986): formula C22H37N2O16R, charge 0, mass 586.0; SMILES *O[C@H]1O[C@H](CO[C@@H]2O[C@H](CO)[C@@H](O)[C@H](O)[C@H]2NC(C)=O)[C@@H](O)[C@H](O)[C@@H]1O[C@@H]1O[C@H](CO)[C@@H](O)[C@H](O)[C@H]1NC(C)=O; synonyms N-Acetyl-beta-D-glucosaminyl-1,6-(N-acetyl-beta-D-glucosaminyl-1,2)- alpha-D-mannosyl-R; N-Acetyl-beta-D-glucosaminyl-1,6-(N-acetyl-beta-D-glucosaminyl-1,2)-alpha-D-mannosyl-R; KEGG C04906; reaction: UDP-N-acetylglucosamine + 2,6-Bis(N-acetyl-beta-D-glucosaminyl)-alpha-D-mannosyl-R <=> UDP + H+ + 2,4,6-Tris(N-acetyl-beta-D-glucosaminyl)-alpha-D-mannosyl-R (rxn03177)
1-(4-Hydroxy-2-methylpyrimid-5-ylmethyl)-3-(beta-hydroxyethyl)-2- methylpyridinium bromide (cpd02988): formula C14H18BrN3O2, charge 0, mass 80.0; SMILES Cc1ncc(C[n+]2cccc(CCO)c2C)c(O)n1.[Br-]; InChIKey BLLOMHPIZIGHBI-UHFFFAOYSA-N; synonyms 1-(4-Hydroxy-2-methylpyrimid-5-ylmethyl)-3-(beta-hydroxyethyl)-2-methylpyridinium bromide; 1-(4-hydroxy-2-methylpyrimid-5-ylmethyl)-3-(beta-hydroxyethyl)-2-methylpyridinium bromide; Oxypyrithiamine; KEGG C04908; MetaCyc HYDROXY-ETC-METHYLPYRIMIDINIUM; reaction: H2O + H+ + 1-(4-Amino-2-methylpyrimid-5-ylmethyl)-3-(beta-hydroxyethyl)-2- methylpyridinium bromide => NH3 + 1-(4-Hydroxy-2-methylpyrimid-5-ylmethyl)-3-(beta-hydroxyethyl)-2- methylpyridinium bromide (rxn03176)
alpha-D-Mannosyl-1,6-(N-acetyl-beta-D-glucosaminyl-1,2-alpha-D- mannosyl-1,3)-beta-D-mannosyl-R (cpd02990): formula C26H44NO21R, charge 0, mass 707.0; SMILES *O[C@@H]1O[C@H](CO[C@H]2O[C@H](CO)[C@@H](O)[C@H](O)[C@@H]2O)[C@@H](O)[C@H](O[C@H]2O[C@H](CO)[C@@H](O)[C@H](O)[C@@H]2O[C@@H]2O[C@H](CO)[C@@H](O)[C@H](O)[C@H]2NC(C)=O)[C@@H]1O; synonyms alpha-D-Mannosyl-1,6-(N-acetyl-beta-D-glucosaminyl-1,2-alpha-D-mannosyl-1,3)-beta-D-mannosyl-R; KEGG C04914; reaction: UDP-N-acetylglucosamine + alpha-D-Mannosyl-1,6-(N-acetyl-beta-D-glucosaminyl-1,2-alpha-D- mannosyl-1,3)-beta-D-mannosyl-R <=> UDP + H+ + N-Acetyl-beta-D-glucosaminyl-1,2-alpha-D-mannosyl-1,6-(N-acetyl- beta-D-glucosaminyl-1,2-alpha-D-mannosyl-1,3)-beta-D-mannosyl-R (rxn03178)
N-Acetyl-beta-D-glucosaminyl-1,6-(N-acetyl-beta-D-glucosaminyl-1,3)- N-acetyl-D-galactosaminyl-R (cpd02992): formula C24H40N3O16R, charge 0, mass 627.0; SMILES *O[C@H]1O[C@H](CO[C@@H]2O[C@H](CO)[C@@H](O)[C@H](O)[C@H]2NC(C)=O)[C@H](O)[C@H](O[C@@H]2O[C@H](CO)[C@@H](O)[C@H](O)[C@H]2NC(C)=O)[C@H]1NC(C)=O; synonyms Core 4; N-Acetyl-beta-D-glucosaminyl-(1->6)-[N-acetyl-beta-D-glucosaminyl-(1->3)]-N-acetyl-D-galactosaminyl-R; N-Acetyl-beta-D-glucosaminyl-(1->6)-[N-acetyl-beta-D-glucosaminyl-(1->3)]-N-acetyl-alpha-D-galactosaminyl-R; N-Acetyl-beta-D-glucosaminyl-1,6-(N-acetyl-beta-D-glucosaminyl-1,3)-N-acetyl-D-galactosaminyl-R; KEGG C04917; BiGG core4; reaction: UDP-N-acetylglucosamine + N-Acetyl-beta-D-glucosaminyl-1,3-N-acetyl-D-galactosaminyl-R <=> UDP + H+ + N-Acetyl-beta-D-glucosaminyl-1,6-(N-acetyl-beta-D-glucosaminyl-1,3)- N-acetyl-D-galactosaminyl-R (rxn06397)
1,3-alpha-D-Mannosyl-(1,2-N-acetyl-alpha-D-glucosaminyl)-1,2-alpha- D-mannosyl-1,2-alpha-D-mannosyl-D-mannose (cpd02995): formula C32H55NO26, charge 0, mass 869.0; SMILES CC(=O)N[C@H]1[C@@H](O[C@@H]2[C@@H](O[C@@H]3[C@@H](O[C@@H]4C(O)O[C@H](CO)[C@@H](O)[C@@H]4O)O[C@H](CO)[C@@H](O)[C@@H]3O)O[C@H](CO)[C@@H](O)[C@@H]2O[C@H]2O[C@H](CO)[C@@H](O)[C@H](O)[C@@H]2O)O[C@H](CO)[C@@H](O)[C@@H]1O; InChIKey JMTBNWRTXSLTIC-IHGLRESESA-N; synonyms 1,3-alpha-D-Mannosyl-(1,2-N-acetyl-alpha-D-glucosaminyl)-1,2-alpha-D-mannosyl-1,2-alpha-D-mannosyl-D-mannose; 2-acetamido-2-deoxy-alpha-D-glucopyranosyl-(1->2)-[alpha-D-mannopyranosyl-(1->3)]-alpha-D-mannopyranosyl-(1->2)-alpha-D-mannopyranosyl-(1->2)-D-mannopyranose; WURCS=2.0/3,5,4/[a1122h-1x_1-5][a1122h-1a_1-5][a2122h-1a_1-5_2*NCC/3=O]/1-2-2-3-2/a2-b1_b2-c1_c2-d1_c3-e1; KEGG C04923; ChEBI 29111; reaction: UDP-N-acetylglucosamine + 1,3-alpha-D-Mannosyl-1,2-alpha-D-mannosyl-1,2-alpha-D-mannosyl-D- mannose <=> UDP + H+ + 1,3-alpha-D-Mannosyl-(1,2-N-acetyl-alpha-D-glucosaminyl)-1,2-alpha- D-mannosyl-1,2-alpha-D-mannosyl-D-mannose (rxn03166)
alpha-N-Acetylneuraminyl-2,3-beta-D-galactose-1,3-(alpha-N- acetylneuraminyl-2,6)-N-acetyl-D-galactosaminyl-R (cpd02998): formula C36H56N3O27R, charge -2, mass 963.0; SMILES *O[C@@H]1O[C@H](CO[C@]2(C(=O)[O-])C[C@H](O)[C@@H](NC(C)=O)C([C@H](O)[C@H](O)CO)O2)[C@H](O)[C@H](O[C@@H]2O[C@H](CO)[C@H](O)[C@H](O[C@]3(C(=O)[O-])C[C@H](O)[C@@H](NC(C)=O)C([C@H](O)[C@H](O)CO)O3)[C@H]2O)[C@H]1NC(C)=O; synonyms N-Acetyl-alpha-neuraminyl-(2->3)-beta-D-galactosyl-(1->3)-[N-acetyl- alpha-neuraminyl-(2->6)]-N-acetyl-D-galactosaminyl-R; N-Acetyl-alpha-neuraminyl-(2->3)-beta-D-galactosyl-(1->3)-[N-acetyl-alpha-neuraminyl-(2->6)]-N-acetyl-D-galactosaminyl-R; alpha-N-Acetylneuraminyl-2,3-beta-D-galactose-1,3-(alpha-N-acetylneuraminyl-2,6)-N-acetyl-D-galactosaminyl-R; KEGG C04926; reaction: CMP-N-acetylneuraminate + alpha-N-Acetylneuraminyl-2,3-beta-D-galactosyl-1,3-N-acetyl-D- galactosaminyl-R <=> CMP + H+ + alpha-N-Acetylneuraminyl-2,3-beta-D-galactose-1,3-(alpha-N- acetylneuraminyl-2,6)-N-acetyl-D-galactosaminyl-R (rxn03170)
Argatroban (cpd03001): formula C23H36N6O5S, charge 0, mass 508.0; SMILES CC1CNc2c(cccc2S(=O)(=O)NC(CCC[NH+]=C(N)N)C(=O)N2CC[C@@H](C)C[C@@H]2C(=O)[O-])C1; InChIKey KXNPVXPOPUZYGB-VSVYTNTFSA-N; synonyms (2R,4R)-4-Methyl-1[Nalpha-[(3-methyl-1,2,3,4-tetrahydro-8- quinolinyl)sulfonyl]-L-arginyl)]-2-piperadinecarboxylic acid; (2R,4R)-4-Methyl-1[Nalpha-[(3-methyl-1,2,3,4-tetrahydro-8-quinolinyl)sulfonyl]-L-arginyl]-2-piperadinecarboxylic acid; KEGG C04931
2,4,6-Tris(N-acetyl-beta-D-glucosaminyl)-alpha-D-mannosyl-R (cpd03003): formula C30H50N3O21R, charge 0, mass 789.0; SMILES *O[C@H]1O[C@H](CO[C@@H]2O[C@H](CO)[C@@H](O)[C@H](O)[C@H]2NC(C)=O)[C@@H](O[C@@H]2O[C@H](CO)[C@@H](O)[C@H](O)[C@H]2NC(C)=O)[C@H](O)[C@@H]1O[C@@H]1O[C@H](CO)[C@@H](O)[C@H](O)[C@H]1NC(C)=O; synonyms N-Acetyl-beta-D-glucosaminyl-1,6-(N-acetyl-beta-D-glucosaminyl-1,2)- (N-acetyl-beta-D-glucosaminyl-1,4)-alpha-D-mannosyl-R; N-Acetyl-beta-D-glucosaminyl-1,6-(N-acetyl-beta-D-glucosaminyl-1,2)-(N-acetyl-beta-D-glucosaminyl-1,4)-alpha-D-mannosyl-R; KEGG C04934; reaction: UDP-N-acetylglucosamine + 2,6-Bis(N-acetyl-beta-D-glucosaminyl)-alpha-D-mannosyl-R <=> UDP + H+ + 2,4,6-Tris(N-acetyl-beta-D-glucosaminyl)-alpha-D-mannosyl-R (rxn03177)
N-Acetyl-beta-D-glucosaminyl-1,2-alpha-D-mannosyl-1,6-(N-acetyl- beta-D-glucosaminyl-1,2-alpha-D-mannosyl-1,3)-beta-D-mannosyl-R (cpd03005): formula C34H57N2O26R, charge 0, mass 910.0; SMILES *O[C@@H]1O[C@H](CO[C@H]2O[C@H](CO)[C@@H](O)[C@H](O)[C@@H]2O[C@@H]2O[C@H](CO)[C@@H](O)[C@H](O)[C@H]2NC(C)=O)[C@@H](O)[C@H](O[C@H]2O[C@H](CO)[C@@H](O)[C@H](O)[C@@H]2O[C@@H]2O[C@H](CO)[C@@H](O)[C@H](O)[C@H]2NC(C)=O)[C@@H]1O; synonyms N-Acetyl-beta-D-glucosaminyl-1,2-alpha-D-mannosyl-1,6-(N-acetyl-beta-D-glucosaminyl-1,2-alpha-D-mannosyl-1,3)-beta-D-mannosyl-R; KEGG C04937; reaction: UDP-N-acetylglucosamine + alpha-D-Mannosyl-1,6-(N-acetyl-beta-D-glucosaminyl-1,2-alpha-D- mannosyl-1,3)-beta-D-mannosyl-R <=> UDP + H+ + N-Acetyl-beta-D-glucosaminyl-1,2-alpha-D-mannosyl-1,6-(N-acetyl- beta-D-glucosaminyl-1,2-alpha-D-mannosyl-1,3)-beta-D-mannosyl-R (rxn03178)
N-Acetyl-D-glucosaminyl-1,3-beta-D-galactosyl-1,4-N-acetyl-beta-D- glucosaminyl-1,3-beta-D-galactosyl-1,4-beta-D-glucosylceramide (cpd03006): formula C53H92N3O28R, charge 0, mass 1219.0; SMILES *C(=O)NC(CO[C@@H]1O[C@H](CO)[C@@H](O[C@@H]2O[C@H](CO)[C@H](O)[C@H](O[C@@H]3O[C@H](CO)[C@@H](O[C@@H]4O[C@H](CO)[C@H](O)[C@H](O[C@@H]5O[C@H](CO)[C@@H](O)[C@H](O)[C@H]5NC(C)=O)[C@H]4O)[C@H](O)[C@H]3NC(C)=O)[C@H]2O)[C@H](O)[C@H]1O)C(O)/C=C/CCCCCCCCCCCCC; synonyms N-Acetyl-D-glucosaminyl-1,3-beta-D-galactosyl-1,4-N-acetyl-beta-D-glucosaminyl-1,3-beta-D-galactosyl-1,4-beta-D-glucosylceramide; KEGG C04938; reaction: UDP-N-acetylglucosamine + D-Galactosyl-1,4-N-acetyl-beta-D-glucosaminyl-1,3-beta-D-galactosyl- 1,4-beta-D-glucosylceramide <=> UDP + H+ + N-Acetyl-D-glucosaminyl-1,3-beta-D-galactosyl-1,4-N-acetyl-beta-D- glucosaminyl-1,3-beta-D-galactosyl-1,4-beta-D-glucosylceramide (rxn03183)
N-Acetyl-D-glucosaminyl-1,6-beta-D-galactosyl-1,4-N-acetyl-beta-D- glucosaminyl-1,3-beta-D-galactosyl-1,4-beta-D-glucosylceramide (cpd03007): formula C53H92N3O28R, charge 0, mass 1219.0; SMILES *C(=O)NC(CO[C@@H]1O[C@H](CO)[C@@H](O[C@@H]2O[C@H](CO)[C@H](O)[C@H](O[C@@H]3O[C@H](CO)[C@@H](O[C@@H]4O[C@H](CO[C@@H]5O[C@H](CO)[C@@H](O)[C@H](O)[C@H]5NC(C)=O)[C@H](O)[C@H](O)[C@H]4O)[C@H](O)[C@H]3NC(C)=O)[C@H]2O)[C@H](O)[C@H]1O)C(O)/C=C/CCCCCCCCCCCCC; synonyms N-Acetyl-D-glucosaminyl-1,6-beta-D-galactosyl-1,4-N-acetyl-beta-D-glucosaminyl-1,3-beta-D-galactosyl-1,4-beta-D-glucosylceramide; KEGG C04939; reaction: UDP-N-acetylglucosamine + D-Galactosyl-1,4-N-acetyl-beta-D-glucosaminyl-1,3-beta-D-galactosyl- 1,4-beta-D-glucosylceramide <=> UDP + H+ + N-Acetyl-D-glucosaminyl-1,6-beta-D-galactosyl-1,4-N-acetyl-beta-D- glucosaminyl-1,3-beta-D-galactosyl-1,4-beta-D-glucosylceramide (rxn03179)
(N-Acetyl-beta-D-glucosaminyl-1,2)-alpha-D-mannosyl-1,3-(beta-N- acetyl-D-glucosaminyl-1,2-alpha-D-mannosyl-1,6)-beta-D-mannosyl-R (cpd03008): formula C34H57N2O26R, charge 0, mass 910.0; SMILES *O[C@@H]1O[C@H](CO[C@H]2O[C@H](CO)[C@@H](O)[C@H](O)[C@@H]2O[C@@H]2O[C@H](CO)[C@@H](O)[C@H](O)[C@H]2NC(C)=O)[C@@H](O)[C@H](O[C@H]2O[C@H](CO)[C@@H](O)[C@H](O)[C@@H]2O[C@@H]2O[C@H](CO)[C@@H](O)[C@H](O)[C@H]2NC(C)=O)[C@@H]1O; synonyms (N-Acetyl-beta-D-glucosaminyl-1,2)-alpha-D-mannosyl-1,3-(beta-N-acetyl-D-glucosaminyl-1,2-alpha-D-mannosyl-1,6)-beta-D-mannosyl-R; KEGG C04940
beta-D-Mannosyl-R (cpd03009): formula C6H11O6R, charge 0, mass 180.0; SMILES *O[C@@H]1O[C@H](CO)[C@@H](O)[C@H](O)[C@@H]1O; KEGG C04942; reaction: UDP-N-acetylglucosamine + beta-D-Mannosyl-R <=> UDP + H+ + 4-(N-Acetyl-beta-D-glucosaminyl)-beta-D-mannosyl-R (rxn07223)
3-(2,4-Bis[N-acetyl-beta-D-glucosaminyl]-alpha-D-mannosyl)-beta-D- mannosyl-R (cpd03010): formula C28H47N2O21R, charge 0, mass 748.0; SMILES *O[C@@H]1O[C@H](CO)[C@@H](O)[C@H](O[C@H]2O[C@H](CO)[C@@H](O[C@@H]3O[C@H](CO)[C@@H](O)[C@H](O)[C@H]3NC(C)=O)[C@H](O)[C@@H]2O[C@@H]2O[C@H](CO)[C@@H](O)[C@H](O)[C@H]2NC(C)=O)[C@@H]1O; synonyms 3-(2,4-Bis[N-acetyl-beta-D-glucosaminyl]-alpha-D-mannosyl)-beta-D-mannosyl-R; N-Acetyl-beta-D-glucosaminyl-1,4-(N-acetyl-beta-D-glucosaminyl-1,2)- alpha-D-mannosyl-1,3-beta-D-mannosyl-R; N-Acetyl-beta-D-glucosaminyl-1,4-(N-acetyl-beta-D-glucosaminyl-1,2)-alpha-D-mannosyl-1,3-beta-D-mannosyl-R; KEGG C04943; reaction: UDP-N-acetylglucosamine + 3-(2-[N-Acetyl-beta-D-glucosaminyl]-alpha-D-mannosyl)-beta-D- mannosyl-R <=> UDP + H+ + 3-(2,4-Bis[N-acetyl-beta-D-glucosaminyl]-alpha-D-mannosyl)-beta-D- mannosyl-R (rxn03186)
Fructose 1-phosphate(furanose) (cpd03012): formula C6H12O9P, charge -1, mass 259.0
Fructose 1-phosphate(pyranose) (cpd03013): formula C6H11O9P, charge -2, mass 259.0; SMILES O=P([O-])([O-])OCC1(O)OC[C@@H](O)[C@@H](O)[C@@H]1O; InChIKey HXRNACQBNUPKDX-VRPWFDPXSA-L; synonyms D-fructopyranose 1-phosphate; D-fructopyranose-1-phosphate; KEGG C05001; MetaCyc D-fructopyranose-1-phosphate; reaction: H+ [inside] + PTSH-PHOSPHORYLATED [inside] + D-Fructopyranose [outside] <=> Fructose 1-phosphate(pyranose) [inside] + Protein-Histidines [inside] (rxn46547)
Heme-thiolate(P-450) (cpd03015): formula C38H35FeN6O6R2S, charge -2, mass 761.0; SMILES *NC(=O)[C@H](C[S][Fe]1[n]2c3c(C)c(C=C)c2C=c2[nH]c(c(C=C)c2C)=Cc2c(C)c(C=CC(=O)[O-])c([n]21)C=c1[nH]c(c(C)c1CCC(=O)[O-])=C3)NC(*)=O; KEGG C05009
His-Leu (cpd03016): formula C12H20N4O3, charge 0, mass 268.0; SMILES CC(C)C[C@H](NC(=O)[C@@H]([NH3+])Cc1c[nH]cn1)C(=O)[O-]; InChIKey MMFKFJORZBJVNF-UWVGGRQHSA-N; synonyms (2S)-2-{[(2S)-2-azaniumyl-3-(1H-imidazol-4-yl)propanoyl]amino}-4-methylpentanoate; H-L zwitterion; Histidylleucine; L-His-L-Leu zwitterion; L-histidyl-L-leucine; N-L-Histidyl-L-leucin; histidylleucine zwitterion; KEGG C05010; MetaCyc CPD-21539; ChEBI 147392; reaction: H2O + Angiotensin I => H+ + Angiotonin + His-Leu (rxn48423)